KLHL36 (Homo sapiens): relations recorded in Comparative Toxicogenomics Database
Pathway Commons computed the links between genes from records about chemicals. Many just mean that two genes share a chemical or a treatment in the cited papers.

KLHL36 has its expression controlled by PPARA [PMID 19710929].
KLHL36 is affected by 5-aza-2'-deoxycytidine [PMID 23300844]; all-trans-retinoic acid [PMID 23724009, 33167477]; benzo[a]pyrene [PMID 27901495]; cisplatin [PMID 23300844]; crocidolite asbestos [PMID 29523930]; cyclosporin A [PMID 25562108]; nickel sulfate [PMID 22714537]; paracetamol [PMID 21420995, 33387578]; pirinixic acid [PMID 19710929]; temozolomide [PMID 31758290]; urethane [PMID 28818685]; valproic acid [PMID 23179753, 27188386, 29154799].